Kinetic measurements of one enzymatic reaction
Escherichia coli: L-threonine 3-dehydrogenase (EC 1.1.1.103), tdh (P07913). Source: L-threonine dehydrogenase. Purification and properties of the homogeneous enzyme from Escherichia coli K-12 (PMID 6780553).
  - forward direction; Vmax 3.8e-05 mol s^-1 g^-1, concentration(NAD+) 0.005 M, concentration(L-Serine) 0.125 M
Eubacterium barkeri: 2-hydroxymethylglutarate dehydrogenase (EC 1.1.1.291).
  - forward direction; recombinant; pH 9.5; concentration(unknown compound) 0.035 mg/ml, kcat/Km(L-Serine) 10 M^-1 s^-1, Km(L-Serine) 0.25 M, kcat 2.5 s^-1, concentration(NAD+) 0.005 M
Pseudomonas aeruginosa: L-serine 3-dehydrogenase (NAD+) (EC 1.1.1.387).
  - forward direction; rate law Michaelis-Menten; recombinant; pH 11, 37 °C; concentration(NAD+) 2.5e-05 to 0.05 M, Vmax 4.667e-05 ± 1.667e-06 mol s^-1 g^-1, Km(NAD+) 0.0034 ± 0.0002 M, kcat 1.6 ± 0.1 s^-1, kcat/Km(NAD+) 500 M^-1 s^-1, concentration(unknown compound) 0.001 to 0.01 mg/ml
Pseudomonas aeruginosa: L-serine 3-dehydrogenase (NAD+) (EC 1.1.1.387), PA0743 (Q9I5I6). Source: Biochemical and structural studies of uncharacterized protein PA0743 from Pseudomonas aeruginosa revealed NAD+-dependent L-serine dehydrogenase (PMID 22128181).
  - forward direction; rate law Michaelis-Menten; recombinant; pH 11, 37 °C; Vmax 0.0003117 ± 5e-06 mol s^-1 g^-1, Km(L-Serine) 0.0025 ± 0.0001 M, concentration(L-Serine) 2.5e-05 to 0.05 M, kcat/Km(L-Serine) 4000 M^-1 s^-1, concentration(unknown compound) 0.001 to 0.01 mg/ml, kcat 10.4 ± 0.2 s^-1, concentration(NAD+) 0.005 M
  - forward direction

Reaction: NAD+ + L-Serine <-> NADH + H+ + L-2-Amino-3-oxopropionate (SABIO-RK)